Target: NAT9
Organism: Homo sapiens
Identifier: Q9BTE0
Protein name: Alpha/beta-tubulin-N-acetyltransferase 9

Regulation collected from pathway and interaction resources:
1. Binding partners, no direction known: CEP126 [HPRD, SPIKE; PMID 16169070, 17145710]; CRMP1 [HPRD, SPIKE; PMID 16169070]; ENO2 [HPRD, SPIKE; PMID 16169070]; ERG28 [HPRD, SPIKE; PMID 16169070]; LUC7L2 [HPRD, SPIKE; PMID 16169070]

Intercellular roles and location: intracellular